Acy3 (MGI:MGI:1918920)
GO-CAM causal activity model. Organism: Mus musculus.

Annotated activities:
- Acy3 has aminoacylase activity [PMID 14656720]
- Acy3 has identical protein binding [PMID 14656720]
Other statements:
- Acy3 (located in apical plasma membrane) [PMID 14656720]
- Acy3 (located in cytoplasm) [PMID 14656720]
- Acy3 (located in membrane) [PMID 14656720]